Caption: Fig. 7. (A) Schematic depiction of catabolic flow of intracellular taurine. Plasma taurine is taken up through the taurine transporter. Cytoplasmic taurine is excreted as such or in the form of bile salts like taurocholate. Cytoplasmic taurine is imported into mitochondria through a putative mitochondrial taurine transporter to be used as a constituent for τm5(s2)U synthesis in mt tRNAs. (B) Possible biosynthetic pathway of τm5(s2)U. Mitochondrial trmE (trmE*) is involved in the initial step of τm5(s2)U synthesis. After some unidentified steps, mitochondrial taurine is directly incorporated into mt tRNAs to build τm5U. Mitochondrial trmU (trmU*) is responsible for 2-thio group synthesis of τm5s2U.
Paper: Taurine as a constituent of mitochondrial tRNAs: new insights into the functions of taurine and human mitochondrial diseases. Takeo Suzuki, et al. EMBO J. 2002 Dec 2;21(23):6581-6589. PMC136959, F7
Pathway figure: Taurine as a constituent of mitochondrial tRNAs: new insights into the functions of taurine and human mitochondrial diseases
